# DBIRD complex
Organism: Homo sapiens
Complex Portal accession: CPX-2645
Also called: DBC1‐ and ZIRD‐containing complex; DBC1/ZIRD complex

Acts at the interface between messenger ribonucleoprotein particles and RNA polymerase II (RNAPII), integrating transcript elongation with the regulation of alternative splicing. Binds directly to RNAPII.and regulates alternative splicing of a large set of exons embedded in A/T-rich DNA. May act as an elongation factor, facilitating transcript elongation across A/T-rich regions.

Gene Ontology: regulation of RNA splicing (GO:0043484); DBIRD complex (GO:0044609); regulation of DNA-templated transcription (GO:0006355); RNA polymerase II complex binding (GO:0000993)

Components:
ZNF326 (DBIRD complex subunit ZNF326, UniProt Q5BKZ1)
CCAR2 (Cell cycle and apoptosis regulator protein 2, UniProt Q8N163)

Evidence: biological system reconstruction evidence based on inference from background scientific knowledge used in manual assertion (ECO:0005547)
References: PMID 22446626